Relations of Homo sapiens ZMYM6 in Comparative Toxicogenomics Database, through Pathway Commons
Gene-to-gene relations here were derived automatically, often by joining two papers through a shared chemical. They need not mean that one gene acts on the other.

ZMYM6 has its expression controlled by INS [PMID 28628672]; NOG [PMID 27188386].
ZMYM6 is affected by 2-methylcholine [PMID 21179406]; 3-isobutyl-1-methyl-7H-xanthine [PMID 28628672]; 5-aza-2'-deoxycytidine [PMID 23300844]; AM-251 [PMID 16500647]; CGP 52608 [PMID 28238834]; all-trans-retinoic acid [PMID 21934132, 23724009]; arsenite(3-) [PMID 22959463]; belinostat [PMID 27188386]; bisphenol A [PMID 28628672]; cisplatin [PMID 23300844]; cobalt dichloride [PMID 19376846]; cyclosporin A [PMID 20106945, 25562108]; dexamethasone [PMID 28628672]; dicrotophos [PMID 28302478]; disodium selenite [PMID 18175754]; dorsomorphin [PMID 27188386]; formaldehyde [PMID 20655997]; gold molecular entity [PMID 34973136]; indometacin [PMID 28628672]; methyl methanesulfonate [PMID 23649840]; methylmercury chloride [PMID 23103053, 28001369]; quercetin [PMID 21632981]; testosterone [PMID 33359661]; trichostatin A [PMID 24935251, 26272509, 27188386]; valproic acid [PMID 23179753, 24935251, 26272509, 27188386, 28001369, 29154799].
ZMYM6 is affected by vorinostat [PMID 27188386].
ZMYM6 is in a complex with RORA.